Organism: Mus musculus
Source: PhosphoSitePlus regulatory sites

Modified sites with a known effect (1):
- S166 phosphorylation: RGVSRSSsPRGEASS | process: cell differentiation, inhibited; transcription, inhibited | note: regulation of H2AK119ub1 at specific promoters | PMID 29959227

Protein: Yaf2 (YY1 associated factor 2)
Protein type: Transcription, coactivator/corepressor
UniProt: Q99LW6
